Reaction: H2O + 4-Methylumbelliferyl-beta-N-acetylgalactosaminide <-> 4-Methylumbelliferone + N-Acetyl-beta-D-galactosamine (SABIO-RK)

Homo sapiens: beta-N-acetylhexosaminidase (EC 3.2.1.52).
  4-Methylumbelliferyl-beta-N-acetylgalactosaminide + H2O => N-Acetyl-beta-D-galactosamine + 4-Methylumbelliferone; pH 4.4, 37 °C; Km(4-Methylumbelliferyl-beta-N-acetylgalactosaminide) 0.0004 M, Vmax 0.005278 mol s^-1 g^-1, concentration(4-Methylumbelliferyl-beta-N-acetylgalactosaminide) 0 to 0.005 M
  H2O + 4-Methylumbelliferyl-beta-N-acetylgalactosaminide => N-Acetyl-beta-D-galactosamine + 4-Methylumbelliferone; pH 4.4, 37 °C; concentration(4-Methylumbelliferyl-beta-N-acetylgalactosaminide) 0 to 0.005 M, Vmax 0.004722 mol s^-1 g^-1, Km(4-Methylumbelliferyl-beta-N-acetylgalactosaminide) 0.00045 M
Homo sapiens: beta-N-acetylhexosaminidase (EC 3.2.1.52). Source: Biochemical and immunochemical characterization of hexosaminidase P (PMID 77676).
  H2O + 4-Methylumbelliferyl-beta-N-acetylgalactosaminide => N-Acetyl-beta-D-galactosamine + 4-Methylumbelliferone; tissue blood serum; pH 4.4, 37 °C; Km(4-Methylumbelliferyl-beta-N-acetylgalactosaminide) 0.0001 M, concentration(4-Methylumbelliferyl-beta-N-acetylgalactosaminide) 0.067 mg/ml
Homo sapiens: beta-N-acetylhexosaminidase (EC 3.2.1.52), HEXA (P06865). Source: Purification and some properties of liver and brain beta-N-acetyl-hexosaminidase  S (PMID 758959).
  H2O + 4-Methylumbelliferyl-beta-N-acetylgalactosaminide => 4-Methylumbelliferone + N-Acetyl-beta-D-galactosamine; tissue liver; rate law Michaelis-Menten; pH 4.4, 37 °C; Km(4-Methylumbelliferyl-beta-N-acetylgalactosaminide) 0.0003 to 0.0004 M, Vmax 2.2e-06 mol s^-1 g^-1
  4-Methylumbelliferyl-beta-N-acetylgalactosaminide + H2O => 4-Methylumbelliferone + N-Acetyl-beta-D-galactosamine; tissue brain; rate law Michaelis-Menten; pH 4.4, 37 °C; Km(4-Methylumbelliferyl-beta-N-acetylgalactosaminide) 0.0003 to 0.0004 M, Vmax 5.8e-07 mol s^-1 g^-1
Also curated for: Homo sapiens EC 3.2.1.52 beta-N-acetylhexosaminidase (PMID 4364658).